LINC01551 (Homo sapiens): relations recorded in Comparative Toxicogenomics Database

LINC01551 is affected by (+)-catechin [PMID 24763279]; 4,4'-sulfonyldiphenol [PMID 31601247]; aflatoxin B1 [PMID 27153756]; benzo[a]pyrene [PMID 27901495]; bisphenol A [PMID 31601247]; fulvestrant [PMID 31601247]; malathion [PMID 37047231]; permethrin [PMID 37047231]; valproic acid [PMID 23179753].